Tryptophan mediates the bacteria–immune crosstalk
Nutrients Mediate Intestinal Bacteria–Mucosal Immune Crosstalk. Ning Ma, et al. Front Immunol. 2018;9:5. PMC5787545, F4

Tryptophan mediates the bacteria–immune crosstalk. When induced by proinflammatory cytokines, the majority of tryptophan is metabolized through the kynurenine (Kyn) pathway mediated by indoleamine 2,3-dioxygenase (IDO). Kyn can serve as agonists for aryl hydrocarbon receptor (AhR), and act on dendritic cell (DCs) to inhibit DCs maturation. Through AhR, Kyn can cause T cell energy loss and apoptosis, promote the proliferation of Treg and Th17 cells, and also decrease the differentiation of highly inflammatory Th17 cells and enhance the generation of IL-22 and IL-10. Tryptophan can be degraded to 5-HT by the aid of Tryptophan hydroxylase gene (TPH1). Corynebacterium spp., Streptococcus spp., and Escherichia coli can also synthesize 5-HT themselves from tryptophan. Spore-forming bacteria (Sp) can regulate the concentration and synthesis of 5-HT. Melatonin can be then secreted after 5-HT, which can affect the differentiation of Th17 cells in the intestine.
